Protoporphyrin-IX biosynthesis in Anaeromyxobacter dehalogenans (strain 2CP-C)

Class: Porphyrin-containing compound metabolism

Sub-pathway: 5-aminolevulinate from L-glutamyl-tRNA(Glu)
Step 1 of 2: Glutamyl-tRNA reductase 1, gene hemA1 (Adeh_1994), UniProt Q2IJD4, EC 1.2.1.70
  (S)-4-amino-5-oxopentanoate + tRNA(Glu) + NADP(+) = L-glutamyl-tRNA(Glu) + NADPH + H(+) [RHEA:12344]
  Evidence for the pathway: by sequence model
Step 1 of 2: Glutamyl-tRNA reductase 2, gene hemA2 (Adeh_2493), UniProt Q2IKT3, EC 1.2.1.70
  (S)-4-amino-5-oxopentanoate + tRNA(Glu) + NADP(+) = L-glutamyl-tRNA(Glu) + NADPH + H(+) [RHEA:12344]
  Evidence for the pathway: by sequence model
Step 2 of 2: Glutamate-1-semialdehyde 2,1-aminomutase, gene hemL (Adeh_4344), UniProt Q2IHP8, EC 5.4.3.8
  (S)-4-amino-5-oxopentanoate = 5-aminolevulinate [RHEA:14265]
  Cofactors: pyridoxal 5'-phosphate
  Location: Cytoplasm
  Evidence for the pathway: by sequence model

Sub-pathway: coproporphyrinogen-III from 5-aminolevulinate
Step 4 of 4: Uroporphyrinogen decarboxylase, gene hemE (Adeh_1088), UniProt Q2IPY2, EC 4.1.1.37
  uroporphyrinogen III + 4 H(+) = coproporphyrinogen III + 4 CO2 [RHEA:19865]
  Location: Cytoplasm
  Function: Catalyzes the decarboxylation of four acetate groups of uroporphyrinogen-III to yield coproporphyrinogen-III.
  Evidence for the pathway: by sequence model
